SynGO synapse annotation of Rpl32
GO-CAM causal activity model. Organism: Mus musculus.
Rationale: 14/5/2018 Pim rule: NAS_CPLX_2 rationale: Polyribosomes are present in dendritic spines (PMID:12165474, electron microscopy). The ribosome is the central holoenzyme in the process of "translation (GO:0006412)". RL32 is a generally accepted constituent of the ribosome that together with other ribosomal subunits contributes to the intrinsic activity of the ribosomal complex.. No functions of RL32 are known independent from the ribosomal complex. Inference to term "translation (GO:0006412)" occurs_in "postsynapse (GO:0098794:)" is trivial. C_ref CC: PMID:12165474 (dendritic spine head) P_inf CC: SynGO ID #3166 P_inf CC additional: - Bayes et al.(2012), PMID:23071613, TableS1, prep:psd - Distler et al.(2014), PMID:25211037, Table S1, prep:synapse Complex membership: RL32 protein is a fixed member of the 60S ribosomal subunit complex. - Shown in crystal structure (PMID:28138070, see Fig.1, name: el32) - GO annotations to "structural constituent of ribosome (GO:0003735)" (ISO and IEA). Experimental description: "In-depth protein profiling of the postsynaptic density from mouse hippocampus using data-independent acquisition proteomics."

Annotated activities:
1. activity of Rpl32 [PMID 25211037]
   part of: translation at postsynapse [PMID 25211037]

Gene products: Rpl32